Cellulose degradation in Aspergillus fumigatus (strain ATCC MYA-4609 / CBS 101355 / FGSC A1100 / Af293) (Neosartorya fumigata)

Class: Glycan metabolism

Member: Probable beta-glucosidase A, gene bglA, UniProt Q4WJJ3, EC 3.2.1.21
  Hydrolysis of terminal, non-reducing beta-D-glucosyl residues with release of beta-D-glucose.
  Location: Secreted
  Function: Beta-glucosidases are one of a number of cellulolytic enzymes involved in the degradation of cellulosic biomass. Catalyzes the last step releasing glucose from the inhibitory cellobiose (By similarity).
Member: Probable beta-glucosidase E, gene bglE, UniProt Q4WD56, EC 3.2.1.21
  Hydrolysis of terminal, non-reducing beta-D-glucosyl residues with release of beta-D-glucose.
  Location: Cell membrane; Single-pass type II membrane protein
  Function: Beta-glucosidases are one of a number of cellulolytic enzymes involved in the degradation of cellulosic biomass. Catalyzes the last step releasing glucose from the inhibitory cellobiose (By similarity).
Member: Probable beta-glucosidase F, gene bglF, UniProt Q4WMU3, EC 3.2.1.21
  Hydrolysis of terminal, non-reducing beta-D-glucosyl residues with release of beta-D-glucose.
  Location: Secreted
Member: Probable beta-glucosidase H, gene bglH, UniProt Q4WL79, EC 3.2.1.21
  Hydrolysis of terminal, non-reducing beta-D-glucosyl residues with release of beta-D-glucose.
  Location: Secreted
  Function: Beta-glucosidases are one of a number of cellulolytic enzymes involved in the degradation of cellulosic biomass. Catalyzes the last step releasing glucose from the inhibitory cellobiose (By similarity).
Member: Probable beta-glucosidase I, gene bglI, UniProt Q4WU49, EC 3.2.1.21
  Hydrolysis of terminal, non-reducing beta-D-glucosyl residues with release of beta-D-glucose.
  Location: Secreted
Member: Probable beta-glucosidase J, gene bglJ, UniProt Q4WLY1, EC 3.2.1.21
  Hydrolysis of terminal, non-reducing beta-D-glucosyl residues with release of beta-D-glucose.
  Location: Secreted
Member: Probable beta-glucosidase K, gene bglK, UniProt Q4WA69, EC 3.2.1.21
  Hydrolysis of terminal, non-reducing beta-D-glucosyl residues with release of beta-D-glucose.
  Location: Secreted
  Function: Beta-glucosidases are one of a number of cellulolytic enzymes involved in the degradation of cellulosic biomass. Catalyzes the last step releasing glucose from the inhibitory cellobiose (By similarity).
Member: Probable beta-glucosidase L, gene bglL, UniProt Q4WGT3, EC 3.2.1.21
  Hydrolysis of terminal, non-reducing beta-D-glucosyl residues with release of beta-D-glucose.
  Location: Secreted
Member: Probable beta-glucosidase M, gene bglM, UniProt Q4WR62, EC 3.2.1.21
  Hydrolysis of terminal, non-reducing beta-D-glucosyl residues with release of beta-D-glucose.
  Location: Secreted
Member: Probable beta-glucosidase btgE, gene btgE, UniProt Q4WC60, EC 3.2.1.21
  Hydrolysis of terminal, non-reducing beta-D-glucosyl residues with release of beta-D-glucose.
  Location: Secreted, cell wall
  Function: Beta-glucosidases are one of a number of cellulolytic enzymes involved in the degradation of cellulosic biomass. Catalyzes the last step releasing glucose from the inhibitory cellobiose (By similarity).
